EC 5.1.3.2: UDP-glucose 4-epimerase (BRENDA) (part 6 of 7)
Reaction: UDP-alpha-D-glucose = UDP-alpha-D-galactose

Protein in Galdieria sulphuraria: studied in [Prosselkov 1996]
Substrates and products in Galdieria sulphuraria: UDP-galactose -> UDP-glucose [Prosselkov 1996]
Cofactors in Galdieria sulphuraria: NAD+ (no requirement for external NAD+) [Prosselkov 1996]
Inhibitors (-) in Galdieria sulphuraria: NADH (no inhibition) [Prosselkov 1996]
KM in Galdieria sulphuraria: 0.064 mM for UDPgalactose [Prosselkov 1996]
Specific activity in Galdieria sulphuraria: 42 µmol/min/mg [Prosselkov 1996]
Subunits in Galdieria sulphuraria: dimer (2 * 42000, SDS-PAGE) [Prosselkov 1996]
Molecular weight in Galdieria sulphuraria: 42000 Da (2 * 42000, SDS-PAGE) [Prosselkov 1996]; 76000 Da (sucrose density gradient centrifugation) [Prosselkov 1996]; 83000 Da (gel filtration) [Prosselkov 1996]
pH optimum in Galdieria sulphuraria: 8 [Prosselkov 1996]
pH range in Galdieria sulphuraria: 6.6-9.2 (about 50% of maximal activity at pH 6.6 and 9.2) [Prosselkov 1996]
Thermal stability in Galdieria sulphuraria: 46 °C (no inactivation after several h) [Prosselkov 1996]
Storage in Galdieria sulphuraria: -20°C, 50% glycerol, stable for 6 months [Prosselkov 1996]

Protein in Schizosaccharomyces pombe: gal10 (Q9HDU3) [Singh 2007]; uge1 (Q9Y7X5) (gene uge1; gene UGE1) [Suzuki 2010]
Natural substrates and products in Schizosaccharomyces pombe: UDP-galactose <=> UDP-glucose (glycolysis and TCA cycle, Leloir pathway) [Singh 2007]; Gal10p, a Gal-1-P uridylyltransferase, also shows UDP-glucose/-galactose 4-epimerase activity, overview [Suzuki 2010]
Substrates and products in Schizosaccharomyces pombe: Uge1 protein contains only one epimerase domain [Suzuki 2010]
Cofactors in Schizosaccharomyces pombe: NAD+ [Suzuki 2010]
Expression in Schizosaccharomyces pombe: uge1 is not induced by glucose [Suzuki 2010]
Variants in Schizosaccharomyces pombe: construction of disruption mutants, DELTAuge1 and DELTAuge1DELTAgal10. Both mutant strains are sensitive to hygromycin B. Oligosaccharide content is reduced in acid phosphatase prepared from the uge1DELTA strain. The uge1DELTA strain grown in 0.1% glucose, 2% galactose medium shows a rise of UDP-glucose/-galactose epimerase activity while no detectable increase in activity is observed in the uge1Dgal10D strain. Gal10p can replace loss of Uge1p in the uge1DELTA mutant in glucose medium. Growth and galactosylation phenotypes of uge1DELTA, overview [Suzuki 2010]
pH optimum in Schizosaccharomyces pombe: 8.7 (assay at) [Suzuki 2010]
Temperature optimum in Schizosaccharomyces pombe: 30 °C (assay at) [Suzuki 2010]
Cloning in Schizosaccharomyces pombe: gene uge1, is constitutively expressed, recombinant expression in Escherichia coli strain XL-1 blue [Suzuki 2010]
Names used in Schizosaccharomyces pombe: UDP-galactose-4-epimerase [Singh 2007]; UDP-glucose/-galactose 4-epimerase [Suzuki 2010]; Uge1p [Suzuki 2010]

Protein in Acinetobacter baumannii: fnlA (V5RBP5) [Shah 2018]
Cofactors in Acinetobacter baumannii: NADP+ [Shah 2018]
Function in Acinetobacter baumannii: evolution (the epimerase and dehydratase Ab-WbjB belongs to the extended short-chain dehydrogenase/reductase (SDR) family, related in fold to previously characterised enzymes CapE and FlaA1) [Shah 2018]
Variants in Acinetobacter baumannii: M134A (site-directed mutagenesis) [Shah 2018]; M134Y (site-directed mutagenesis) [Shah 2018]
Subunits in Acinetobacter baumannii: hexamer (enzyme Ab-WbjB is a hexamer, organised into a trimer of chain pairs, with coenzyme NADP+ occupying each chain) [Shah 2018]
Crystal structure in Acinetobacter baumannii: purified recombinant enzyme Ab-WbjB, hanging drop vapour diffusion method, in an 1:1 ratio mixture from 0.2 M NaCl, 0.1 M HEPES, pH 5.6, and 25% v/v PEG 3350, X-ray diffraction structure determination and analysis at 2.64-2.70 A, method optimization, overview, molecular replacement using the structure of Helicobacter pylori FlaA1 (PDB ID 2gn4) as template [Shah 2018]
Cloning in Acinetobacter baumannii: gene fnlA or ABD1_580, DNA and amino acid sequence determination and analysis, sequence comparisons, the gene belongs to the components of polysaccharide biosynthesis cluster RGP01, overview, recombinant expression of N-terminally His6-tagged enzyme in Escherichia coli strain BL21 (DE3) pLysS [Shah 2018]
Purification in Acinetobacter baumannii: recombinant N-terminally His6-tagged enzyme from Escherichia coli strain BL21 (DE3) pLysS by nickel affinity chromatography [Shah 2018]
Names used in Acinetobacter baumannii: ABD1_580 (locus name) [Shah 2018]; epimerase Ab-WbjB [Shah 2018]; fnlA [Shah 2018]; UDP-N-acetyl-glucosamine 4,6-dehydratase [Shah 2018]; WbjB [Shah 2018]

Protein in Vicia faba: studied in [Dey 1984]
Substrates and products in Vicia faba: UDP-galactose -> UDP-glucose (r) [Dey 1984]
Cofactors in Vicia faba: NAD+ (exogenous NAD+ is not required for activity, but removal causes inactivation) [Dey 1984]
Inhibitors (-) in Vicia faba: NADH [Dey 1984]
KM in Vicia faba: 0.12 mM for UDPgalactose [Dey 1984]; 0.25 mM for UDPglucose [Dey 1984]
Specific activity in Vicia faba: 7.9 µmol/min/mg [Dey 1984]
Source tissue in Vicia faba: seed [Dey 1984]
Molecular weight in Vicia faba: 78000 Da (gel filtration) [Dey 1984]
pH optimum in Vicia faba: 9.5 [Dey 1984]
pH range in Vicia faba: 7.6-9.5 (7.6: about 25% of maximal activity, 9.5: maximal activity) [Dey 1984]
pH stability in Vicia faba: 7 (unstable below) [Dey 1984]
Storage in Vicia faba: -20°C, pH 8, stable in presence of glycerol for 2 months [Dey 1984]

Protein in Poterioochromonas malhamensis: studied in [Thomson 1984]
Substrates and products in Poterioochromonas malhamensis: UDP-galactose -> UDP-glucose (r) [Thomson 1984]
Activators (+) in Poterioochromonas malhamensis: does not require external NAD+ for activity [Thomson 1984]
Inhibitors (-) in Poterioochromonas malhamensis: p-chloromercuribenzoate (no inactivation by p-chloromercuribenzoate) [Thomson 1984]
KM in Poterioochromonas malhamensis: 0.26 mM for UDPgalactose [Thomson 1984]; 1.67 mM for UDPgalactose [Thomson 1984]
Subunits in Poterioochromonas malhamensis: dimer (2 * 59000, SDS-PAGE) [Thomson 1984]
Molecular weight in Poterioochromonas malhamensis: 59000 Da (2 * 59000, SDS-PAGE) [Thomson 1984]; 120000 Da (gel filtration) [Thomson 1984]
pH optimum in Poterioochromonas malhamensis: 8.7 [Thomson 1984]
Stability in Poterioochromonas malhamensis: more than 80% loss of activity after freeze drying [Thomson 1984]
Storage in Poterioochromonas malhamensis: stable for several months if mixed with an equal volume of glycerol and stored in liquid nitrogen [Thomson 1984]

Protein in Thermus aquaticus: strains YT-1 and NTU103, gene galE [Niou 2009]
Natural substrates and products in Thermus aquaticus: UDP-alpha-D-glucose -> UDP-alpha-D-galactose (the enzyme catalyzes the conversion of UDP-galactose to UDP-glucose, an important biochemical step in exopolysaccharide synthesis) [Niou 2009]
Substrates and products in Thermus aquaticus: UDP-alpha-D-glucose <=> UDP-alpha-D-galactose [Niou 2009]
Cofactors in Thermus aquaticus: NAD+ (bound to the enzyme via GxxGxxG motif) [Niou 2009]
Function in Thermus aquaticus: physiological function (galE gene is important to biofilm formation because of its involvement in epimerizing UDP-galactose and UDP-N-acetylgalactosamine for exopolysaccharide biosynthesis) [Niou 2009]
Subunits in Thermus aquaticus: homodimer [Niou 2009]
pH optimum in Thermus aquaticus: 8.9 (assay at) [Niou 2009]
Cloning in Thermus aquaticus: expression of His-tagged enzyme [Niou 2009]
Purification in Thermus aquaticus: recombinant His-tagged enzyme by nickel affinity chromatography [Niou 2009]
Names used in Thermus aquaticus: GalE [Niou 2009]; UDP-galactose-4'-epimerase [Niou 2009]; uridine diphosphate-galactose-4'-epimerase [Niou 2009]

Protein in Aspergillus niger: An14g03820 (A2R3C7) [Park 2014]
Natural substrates and products in Aspergillus niger: UDP-glucose <=> UDP-galactose [Park 2014]
Cofactors in Aspergillus niger: NAD+ [Park 2014]
Function in Aspergillus niger: evolution (presence of three putative UDP glucose-4-epimerases, UgeA, UgeB, and UgeC, in Aspergillus niger, encoded by genes An14g03820, An12g10410, and An02g11320. Enzyme UgeA belongs to the NAD(P)-dependent epimerase/dehydratase family) [Park 2014]; malfunction (mutation of enzyme UgeA results in reduced galactofuranose production, deletion of gene ugeA abolishes the galactofuranose production) [Park 2014]; physiological function (enzyme UgeA is required for the biosynthesis of galactofuranose as well as for galactose metabolism in Aspergillus niger. UgeA is required for growth on galactose in Aspergillus niger) [Park 2014]
Localisation in Aspergillus niger: cell wall [Park 2014]
Variants in Aspergillus niger: targeted deletion of ugeA resulting in a severe reduction of galactofuranose in N-linked glucans [Park 2014]; N191D (naturally occuring mutation, the UgeA mutant shows reduced galactofuranose production, the mutant enzyme is partially active) [Park 2014]
Names used in Aspergillus niger: An14g03820 [Park 2014]; UDP-glucose-4-epimerase [Park 2014]; UgeA [Park 2014]

Protein in Drosophila melanogaster: Gale (Q9W0P5) [Beerens 2015]
Reaction and mechanism in Drosophila melanogaster: UDP-alpha-D-glucose = UDP-alpha-D-galactose (reaction mechanism, overview) [Beerens 2015]
Natural substrates and products in Drosophila melanogaster: UDP-alpha-D-glucose <=> UDP-alpha-D-galactose [Beerens 2015]
Function in Drosophila melanogaster: evolution (UDP-Gal 4-epimerases and the other GalE-like UDP-sugar 4-epimerases belong to the short-chain dehydrogenase/reductase (SDR) superfamily of proteins. Classification of UDP-hexose 4-epimerases into three groups with distinct substrate promiscuity. Group 1 contains the 4-epimerases that exhibit a strong preference for non-acetylated substrates (such as Escherichia coli enzyme eGalE), group 2 members can epimerize both non-acetylated and N-acetylated substrates equally well (such as the human enzyme hGalE), and group 3 epimerases are very specific for N-acetylated substrates (like the WbpP from Pseudomonas aeruginosa)) [Beerens 2015]; metabolism (UDP-sugar 4-epimerase (GalE) is one of enzymes in the Leloir pathway) [Beerens 2015]; physiological function (UDP-galactose 4-epimerase plays an essential role in development and homeostasis of Drosophila that extends beyond the Leloir pathway. UDP-galactose 4-epimerase is important for the biosynthesis of polysaccharide structures) [Beerens 2015]
Names used in Drosophila melanogaster: GalE [Beerens 2015]; UDP-Gal 4-epimerase [Beerens 2015]; UDP-hexose 4-epimerase [Beerens 2015]; UDP-sugar 4-epimerase [Beerens 2015]; Uridine diphosphate galactose 4-epimerase [Beerens 2015]

Protein in Streptococcus thermophilus: galE (P21977) [Beerens 2015]
Reaction and mechanism in Streptococcus thermophilus: UDP-alpha-D-glucose = UDP-alpha-D-galactose (reaction mechanism, overview) [Beerens 2015]
Natural substrates and products in Streptococcus thermophilus: UDP-alpha-D-glucose <=> UDP-alpha-D-galactose [Beerens 2015]
Function in Streptococcus thermophilus: evolution (UDP-Gal 4-epimerases and the other GalE-like UDP-sugar 4-epimerases belong to the short-chain dehydrogenase/reductase (SDR) superfamily of proteins. Classification of UDP-hexose 4-epimerases into three groups with distinct substrate promiscuity. Group 1 contains the 4-epimerases that exhibit a strong preference for non-acetylated substrates (such as Escherichia coli enzyme eGalE), group 2 members can epimerize both non-acetylated and N-acetylated substrates equally well (such as the human enzyme hGalE), and group 3 epimerases are very specific for N-acetylated substrates (like the WbpP from Pseudomonas aeruginosa)) [Beerens 2015]; metabolism (UDP-sugar 4-epimerase (GalE) is one of enzymes in the Leloir pathway) [Beerens 2015]; physiological function (UDP-galactose 4-epimerase is important for the biosynthesis of other polysaccharide structures, such as capsular polysaccharide (CPS), or extracellular polysaccharide (EPS) from Streptococcus thermophilus, one of the most widely used bacteria in the dairy industry) [Beerens 2015]
Names used in Streptococcus thermophilus: GalE [Beerens 2015]; UDP-Gal 4-epimerase [Beerens 2015]; UDP-hexose 4-epimerase [Beerens 2015]; UDP-sugar 4-epimerase [Beerens 2015]; Uridine diphosphate galactose 4-epimerase [Beerens 2015]

Protein in Malus domestica: studied in [Ban 2007, Ban 2009]
Natural substrates and products in Malus domestica: UDP-alpha-D-glucose <=> UDP-alpha-D-galactose (anthocyanin biosynthesis) [Ban 2007]; during fruit development, no significant correlation occurs between the changes in UGE activity and UDP-sugar contents, overview [Ban 2009]; UDP-alpha-D-glucose -> UDP-alpha-D-galactose [Ban 2009]
Source tissue in Malus domestica: fruit (skin) [Ban 2007]; fruit skin (during fruit development, no significant correlation occurs between the changes in UGE activity and UDP-sugar contents, overview) [Ban 2009]
Names used in Malus domestica: MdUGE1 [Ban 2007]; UDP-glucose 4-epimerase [Ban 2007]; UGE [Ban 2009]

Protein in Capra hircus: enzyme exists in two distinct forms [Ray 1973]
Substrates and products in Capra hircus: UDP-galactose -> UDP-glucose [Ray 1973]
Activators (+) in Capra hircus: Galactose 1-phosphate (activation of minor enzyme form, no effect on major enzyme form) [Ray 1973]; galactose 6-phosphate (activation of minor enzyme form) [Ray 1973]; galactose 6-phosphate (partial inhibition of major enzyme form) [Ray 1973]
Inhibitors (-) in Capra hircus: 5'-UMP (strong, competitive) [Ray 1973]; galactose 6-phosphate (activation of the minor enzyme form; partial inhibition of major enzyme form) [Ray 1973]; glucose 1-phosphate (partial inhibition of minor enzyme form, no effect on major enzyme form) [Ray 1973]

Protein in Rickettsia prowazekii: studied in [Santhanagopalan 2005]
Natural substrates and products in Rickettsia prowazekii: UDP-alpha-D-glucose -> UDP-alpha-D-galactose (Leloir pathway of membrane polysaccharide synthesis) [Santhanagopalan 2005]
Substrates and products in Rickettsia prowazekii: UDP-galactose <=> UDP-glucose [Santhanagopalan 2005]
Molecular weight in Rickettsia prowazekii: 38000 Da [Santhanagopalan 2005]
Cloning in Rickettsia prowazekii: expression in Escherichia coli [Santhanagopalan 2005]
Names used in Rickettsia prowazekii: CapD [Santhanagopalan 2005]; GalE [Santhanagopalan 2005]; UDP-glucose 4-epimerase [Santhanagopalan 2005]

Protein in Schistosoma japonicum: Q5D9E1 [Liu 2012]
Function in Schistosoma japonicum: physiological function (the enzyme induces moderate protection against challenge infection) [Liu 2012]
Source tissue in Schistosoma japonicum: integument [Liu 2012]; enzyme expression levels during different developmental stages evaluated by quantitative real-time reverse transcription PCR enzyme expression and immunohistochemic analysis, overview [Liu 2012]
Cloning in Schistosoma japonicum: DNA and amino acid sequence determination and analysis, quantitative real-time reverse transcription PCR enzyme expression analysis, expression of His6-tagged enzyme in Escherichia coli strain BL21(DE3) [Liu 2012]
Purification in Schistosoma japonicum: recombinant His6-tagged enzyme from Escherichia coli strain BL21(DE3) by nickel affinity chromatography [Liu 2012]
Application in Schistosoma japonicum: medicine (SjGALE is a potential vaccine against Schistosoma japonicum) [Liu 2012]
Names used in Schistosoma japonicum: GalE [Liu 2012]

Protein in Trigonella sp.: studied in [Clermont 1979]
Substrates and products in Trigonella sp.: UDP-galactose -> UDP-glucose [Clermont 1979]
Source tissue in Trigonella sp.: seedling [Clermont 1979]
Molecular weight in Trigonella sp.: 70000 Da (gel filtration) [Clermont 1979]
pH optimum in Trigonella sp.: 8.5 [Clermont 1979]
pH stability in Trigonella sp.: 7 (unstable below) [Clermont 1979]
Purification in Trigonella sp.: partial [Clermont 1979]

Protein in Torulopsis candida: studied in [Gabrial 1975]
Substrates and products in Torulopsis candida: UDP-galactose -> UDP-glucose [Gabrial 1975]
Cofactors in Torulopsis candida: NAD+ (depends on addition of NAD+ for catalytic acitivity, Km: 0.14 mM. Cannot be replaced by NADP+) [Gabrial 1975]
Inhibitors (-) in Torulopsis candida: 5'-UMP [Gabrial 1975]; D-galactose [Gabrial 1975]; glucose plus UMP [Gabrial 1975]
KM in Torulopsis candida: 1.2 mM for UDPgalactose [Gabrial 1975]

Protein in Candida albicans: studied in [Singh 2007]
Natural substrates and products in Candida albicans: UDP-galactose -> UDP-glucose (glycolysis and TCA cycle, Leloir pathway) [Singh 2007]
Molecular weight in Candida albicans: 75480 Da [Singh 2007]
Application in Candida albicans: medicine (The absence of CaGAL10 alone does not significantly reduce virulence in mouse model studies, but since it leads to increased drug sensitivity, it can be explored as a potential drug target in combination with other candidacidal drugs. Thus the UDP-galactose-4-epimerase plays an important role in the biology of the human pathogen, Candida albicans, like in the case of several other pathogens.) [Singh 2007]
Names used in Candida albicans: CaGAL10 [Singh 2007]; GAL10 [Singh 2007]; UDP-galactose-4-epimerase [Singh 2007]

Protein in Solanum tuberosum: studied in [Oomen 2004]
Substrates and products in Solanum tuberosum: UDP-alpha-D-glucose -> UDP-alpha-D-galactose [Oomen 2004]
Source tissue in Solanum tuberosum: flower (two UDP-Glc 4-epimerase genes: StUGE45 and StUGE51. StUGE51 shows higher expression than StUGE45) [Oomen 2004]; stem (two UDP-Glc 4-epimerase genes: StUGE45 and StUGE51. StUGE51 shows higher expression than StUGE45) [Oomen 2004]; tuber (two UDP-Glc 4-epimerase genes: StUGE45 and StUGE51. StUGE51 shows higher expression than StUGE45) [Oomen 2004]
Names used in Solanum tuberosum: UGE [Oomen 2004]

Protein in Thermotoga maritima ATCC 43589 / MSB8 / DSM 3109 / JCM 10099 / Thermotoga maritima DSM 3109: TM_0509 (Q9WYX9) [Shin 2015]
Natural substrates and products in Thermotoga maritima ATCC 43589 / MSB8 / DSM 3109 / JCM 10099 / Thermotoga maritima DSM 3109: UDP-alpha-D-glucose <=> UDP-alpha-D-galactose [Shin 2015]
Substrates and products in Thermotoga maritima ATCC 43589 / MSB8 / DSM 3109 / JCM 10099 / Thermotoga maritima DSM 3109: enzyme TMGalE also has an unusually high activity for epimerization of UDP-GalNAc to UDP-GlcNAc, EC 5.1.3.7. The catalytic efficiency (kcat/Km) for UDP-Gal is approximately 1.2 times higher than that for UDP-Glc, indicating that this enzyme might have a preference for UDP-Gal over UDP-Glc. The catalytic efficiencies of TMGalE for UDP-GalNAc and UDP-GlcNAc are approximately 25fold and 10fold higher than those for UDP-Gal and UDP-Glc, respectively [Shin 2015]; UDP-alpha-D-galactose <=> UDP-alpha-D-glucose [Shin 2015]; UDP-alpha-D-glucose <=> UDP-alpha-D-galactose (enzyme TMGalE has higher activity toward UDP-Gal with the 1:3 conversion ratio of UDP-Gal to UDP-Glc at equilibrium) [Shin 2015]; UDP-alpha-D-glucose <=> UDP-alpha-D-galactose (epimerization at 36.2% compared to the activity with UDP-alpha-D-galactose) [Shin 2015]

Protein in Avibacterium paragallinarum: studied in [Roodt 2007]
Molecular weight in Avibacterium paragallinarum: 37000 Da (by sequence analyses) [Roodt 2007]
pI in Avibacterium paragallinarum: 5.5 [Roodt 2007]
Names used in Avibacterium paragallinarum: GalE [Roodt 2007]; UDP-galactose-4-epimerase [Roodt 2007]

Protein in Pachysolen tannophilus: GAL10 (P40801) [Skrzypek 1994]
Natural substrates and products in Pachysolen tannophilus: xylose-inducible gene [Skrzypek 1994]
Substrates and products in Pachysolen tannophilus: UDP-galactose -> UDP-glucose [Skrzypek 1994]
Subunits in Pachysolen tannophilus: nucleotide sequence [Skrzypek 1994]

Protein in Streptomyces thermophilus: studied in [Poolman 1990]
Substrates and products in Streptomyces thermophilus: UDP-galactose -> UDP-glucose [Poolman 1990]
Subunits in Streptomyces thermophilus: x * 37000, calculation from nucleotide sequence [Poolman 1990]
Molecular weight in Streptomyces thermophilus: 37000 Da (x * 37000, calculation from nucleotide sequence) [Poolman 1990]

Protein in Corynebacterium glutamicum: studied in [Oguiza 1996]
Substrates and products in Corynebacterium glutamicum: UDP-galactose -> UDP-glucose [Oguiza 1996]
Subunits in Corynebacterium glutamicum: x * 35400, calculation from nucleotide sequence [Oguiza 1996]
Molecular weight in Corynebacterium glutamicum: 35400 Da (x * 35400, calculation from nucleotide sequence) [Oguiza 1996]

Protein in Hordeum vulgare L.: L. [Zhang 2005]
Substrates and products in Hordeum vulgare L.: UDP-Gal <=> UDP-Glc [Zhang 2005]; UDP-GalNAc -> UDP-GlcNAc [Zhang 2005]; UDP-Glc <=> UDP-Gal [Zhang 2005]

Protein in Streptococcus pneumoniae ATCC BAA-334 / TIGR4: galE-1 (A0A0H2UQY4), galE-2 (A0A0H2URG4) [Chen 2018]
Natural substrates and products in Streptococcus pneumoniae ATCC BAA-334 / TIGR4: UDP-glucose <=> UDP-galactose [Chen 2018]
Substrates and products in Streptococcus pneumoniae ATCC BAA-334 / TIGR4: two genes, galEsp1 and galEsp2, are responsible for galactose metabolism in pathogenic Streptococcus pneumoniae TIGR4. Both GalESp1 and GalESp2 catalyze the epimerization of UDP-Glc/UDP-Gal, but only GalESp2 catalyzes the epimerization of UDP-GlcNAc/UDP-GalNAc. Enzyme GalESp2 has a 3fold higher epimerase activity toward UDP-Glc/UDP-Gal than GalESp1. GalESp1 can use only UDP-Glc and UDP-Gal as substrates, and its conversion ratios are 30% and 10%, respectively [Chen 2018]; two genes, galEsp1 and galEsp2, are responsible for galactose metabolism in pathogenic Streptococcus pneumoniae TIGR4. Both GalESp1 and GalESp2 catalyze the epimerization of UDP-Glc/UDP-Gal, but only GalESp2 catalyzes the epimerization of UDP-GlcNAc/UDP-GalNAc, EC 5.1.3.7. Enzyme GalESp2 has a 3fold higher epimerase activity toward UDP-Glc/UDP-Gal than GalESp1. GalESp2 can convert both UDP-Glc/UDP-Gal and UDP-GlcNAc/UDP-GalNAc with conversion ratios of 29% and 28% for the UDP-Glc and UDP-GlcNAc substrates [Chen 2018]

Protein in Populus alba: var. pyramidalis [Bilisics 1982]
Natural substrates and products in Populus alba: the enzyme is involved in the control of the biosynthesis of cell-wall polysaccharides containing D-galactose [Bilisics 1982]
Substrates and products in Populus alba: UDP-galactose -> UDP-glucose [Bilisics 1982]

Protein in Azospirillum brasilense: studied in [De Troch 1994]
Substrates and products in Azospirillum brasilense: UDP-galactose -> UDP-glucose [De Troch 1994]
Subunits in Azospirillum brasilense: nucleotide sequence [De Troch 1994]

Protein in Brucella abortus: studied in [Scupham 1997]
Substrates and products in Brucella abortus: UDP-galactose -> UDP-glucose [Scupham 1997]
Cloning in Brucella abortus: expression in Sinorhizobium meliloti [Scupham 1997]

Protein in Escherichia coli O86:B7: O86:B7 [Guo 2006]
Natural substrates and products in Escherichia coli O86:B7: UDP-Glc <=> UDP-Gal [Guo 2006]; UDP-GlcNAc <=> UDP-GalNAc [Guo 2006]

Protein in Schizosaccharomyces pombe ARC039: uge1 (Q9Y7X5) (gene uge1; gene UGE1) [Suzuki 2010]
Natural substrates and products in Schizosaccharomyces pombe ARC039: Gal10p, a Gal-1-P uridylyltransferase, also shows UDP-glucose/-galactose 4-epimerase activity, overview [Suzuki 2010]
Substrates and products in Schizosaccharomyces pombe ARC039: Uge1 protein contains only one epimerase domain [Suzuki 2010]

Protein in Xanthomonas campestris Xc17: pv.campestris, gene galE [Li 2013]
Natural substrates and products in Xanthomonas campestris Xc17: UDP-alpha-D-glucose <=> UDP-alpha-D-galactose [Li 2013]
Substrates and products in Xanthomonas campestris Xc17: UDP-alpha-D-glucose <=> UDP-alpha-D-galactose (residues Ser123, Tyr147, Asn177, Asn197, Arg229, Arg290, Asp293,and Tyr297 play a role in UDP-sugar binding) [Li 2013]

Protein in Saccharomyces cerevisiae ATCC 204508 / S288c: GAL10 (P04397) [Beerens 2015]
Natural substrates and products in Saccharomyces cerevisiae ATCC 204508 / S288c: UDP-glucose <=> UDP-galactose [Beerens 2015]
Substrates and products in Saccharomyces cerevisiae ATCC 204508 / S288c: the bifunctional enzyme GAL10 also exhibits galactose mutarotase activity, EC 5.1.3.3 [Beerens 2015]

Protein in Mycobacterium tuberculosis H37Rv: galE1 (P9WN67) [Pardeshi 2017]
Natural substrates and products in Mycobacterium tuberculosis H37Rv: UDP-glucose <=> UDP-galactose [Pardeshi 2017]
Substrates and products in Mycobacterium tuberculosis H37Rv: the type II enzyme also has UDP-GalNAc 4-epimerase activity, EC 5.1.3.7 [Pardeshi 2017]

Protein in Vigna radiata var. radiata: studied in [Gabrial 1975]
Substrates and products in Vigna radiata var. radiata: UDP-galactose -> UDP-glucose [Gabrial 1975]

Protein in Felis catus / Mus musculus: studied in [Bergren 1973]
Substrates and products in Felis catus / Mus musculus: UDP-galactose -> UDP-glucose [Bergren 1973]

Protein in Lacticaseibacillus casei / Lacticaseibacillus casei CL 87: CL 87 [Mozzi 2003]
Substrates and products in Lacticaseibacillus casei / Lacticaseibacillus casei CL 87: the enzyme plays an essential role in exopolysaccharide formation. Exopolysaccharide synthesis is considerably improved at a controlled pH of 5.0 on galactose as carbon source, and is correlated with higher-induced activities of UDP-glucose pyrophosphorylase and UDP-galactose 4-epimerase under these growth conditions [Mozzi 2003]

References:
[Thomson 1984] Thomson, K.S.; Jung, C.; Kauss, H. UDP-glucose-4-epimerase from Poterioochromonas malhamensis (1984), Phytochemistry, 23, 979-981.
[Dey 1984] Dey, P.M. UDP-galactose 4'-epimerase from Vicia faba seeds (1984), Phytochemistry, 23, 729-732.
[Bilisics 1982] Bilisics, L.; Karacsonyi, S.; Kubackova, M. IDP-D-glucose 4-epimerase activity of the tissue culture of white poplars (Populus alba L-var. pyramidalis) (1982), Collect. Czech. Chem. Commun., 47, 1530-1536.
[Clermont 1979] Clermont, S.; Percheron, F. Uridine diphosphogalactose-4 epimerase de fenugrec: essais de purification et quelques proprietes (1979), Phytochemistry, 18, 1963-1965.
[Gabrial 1975] Gabrial, O.; Kalckar, H.M.; Darrow, R.A. UDP-galactose-4-epimerase (1975), ubunit enzymes: biochemistry and function (Ebner, K. B., ed.), 2, 85-135.
[Bergren 1973] Bergren, W.R.; Ng, W.G.; Donnell, G.N. Uridine diphosphate galactose 4-epimerase in human and other mammalian hemolysates (1973), Biochim. Biophys. Acta, 315, 464-472.
[Ray 1973] Ray, M.; Bhaduri, A. Two forms of UDPglucose-4-epimerase from mammalian liver (1973), Biochim. Biophys. Acta, 302, 129-134.
[Skrzypek 1994] Skrzypek, M.; Maleszka, R. A gene homologous to that encoding UDP galactose-4-epimerase is inducible by xylose in the yeast Pachysolen tannophilus (1994), Gene, 140, 127-129.
[De Troch 1994] De Troch, P.; Keijers, V.; Vanderleyden, J. Sequence analysis of the Azospirillum brasiliense exoB gene, encoding UDP-glucose 4'-epimerase (1994), Gene, 144, 143-144.
[Prosselkov 1996] Prosselkov, P.V.; Gross, W.; Igamberdiev, A.U.; Scharrenberger, C. Purification and characterization of UDP-D-galactose 4-epimerase from the red alga Galdieria sulphuraria (1996), Physiol. Plant., 98, 753-758.
[Scupham 1997] Scupham, A.J.; Triplett, E.W. Isolation and characterization of the UDP-glucose 4'-epimerase-encoding gene, galE, from Brucella abortus 2308 (1997), Gene, 202, 53-59.
[Poolman 1990] Poolman, B.; Royer, T.J.; Mainzer, S.E.; Schmidt, B.F. Carbohydrate utilization in Streptococcus thermophilus: characterization of the genes for aldose 1-epimerase (mutarotase) and UDPglucose 4-epimerase (1990), J. Bacteriol., 172, 4037-4047.
[Oguiza 1996] Oguiza, J.A.; Marcos, A.T.; Malumbres, M.; Martin J.F. The galE gene encoding the UDP-galactose 4-epimerase of Brevibacterium lactofermentum is coupled transcriptionally to the dmdR gene (1996), Gene, 177, 103-107.
[Mozzi 2003] Mozzi, F.; Savoy de Giori, G.; Font de Valdez, G. UDP-galactose 4-epimerase: a key enzyme in exopolysaccharide formation by Lactobacillus casei CRL 87 in controlled pH batch cultures (2003), J. Appl. Microbiol., 94, 175-183.
[Zhang 2005] Zhang, Q.; Hrmova, M.; Shirley, N.J.; Lahnstein, J.; Fincher, G.B. Gene expression patterns and catalytic properties of UDP-D-glucose 4-epimerases from barley (Hordeum vulgare L.) (2005), Biochem. J., 394, 115-124.
[Santhanagopalan 2005] Santhanagopalan, V.; Coker, C.; Radulovic, S. Characterization of RP 333, a gene encoding CapD of Rickettsia prowazekii with UDP-glucose 4-epimerase activity (2005), Gene, 369, 119-125.
[Oomen 2004] Oomen, R.J.F.J.; Dao-Thi, B.; Tzitzikas, E.N.; Bakx, E.J.; Schols, H.A.; Visser, R.G.F.; Vincken, J.P. Overexpression of two different potato UDP-Glc 4-epimerases can increase the galactose content of potato tuber cell walls (2004), Plant Sci., 166, 1097-1104.
[Guo 2006] Guo, H.; Li, L.; Wang, P.G. Biochemical characterization of UDP-GlcNAc/Glc 4-epimerase from Escherichia coli O86:B7 (2006), Biochemistry, 45, 13760-13768.
[Roodt 2007] Roodt, Y.; Bragg, R.; Albertyn, J. The cloning and sequencing of the UDP-galactose 4-epimerase gene (galE) from Avibacterium paragallinarum (2007), DNA Seq., 18, 265-268.
[Singh 2007] Singh, V.; Satheesh, S.V.; Raghavendra, M.L.; Sadhale, P.P. The key enzyme in galactose metabolism, UDP-galactose-4-epimerase, affects cell-wall integrity and morphology in Candida albicans even in the absence of galactose (2007), Fungal Genet. Biol., 44, 563-574.
[Ban 2007] Ban, Y.; Honda, C.; Bessho, H.; Pang, X.M.; Moriguchi, T. Suppression subtractive hybridization identifies genes induced in response to UV-B irradiation in apple skin: isolation of a putative UDP-glucose 4-epimerase (2007), J. Exp. Bot., 58, 1825-1834.
[Niou 2009] Niou, Y.K.; Wu, W.L.; Lin, L.C.; Yu, M.S.; Shu, H.Y.; Yang, H.H.; Lin, G.H. Role of galE on biofilm formation by Thermus spp. (2009), Biochem. Biophys. Res. Commun., 390, 313-318.
[Suzuki 2010] Suzuki, S.; Matsuzawa, T.; Nukigi, Y.; Takegawa, K.; Tanaka, N. Characterization of two different types of UDP-glucose/-galactose 4-epimerase involved in galactosylation in fission yeast (2010), Microbiology, 156, 708-718.
[Ban 2009] Ban, Y.; Kondo, S.; Ubi, B.E.; Honda, C.; Bessho, H.; Moriguchi, T. UDP-sugar biosynthetic pathway: contribution to cyanidin 3-galactoside biosynthesis in apple skin (2009), Planta, 230, 871-881.
[Li 2013] Li, C.T.; Liao, C.T.; Du, S.C.; Hsiao, Y.P.; Lo, H.H.; Hsiao, Y.M. Functional characterization and transcriptional analysis of galE gene encoding a UDP-galactose 4-epimerase in Xanthomonas campestris pv. campestris (2013), Microbiol. Res., 169, 441-452.
[Liu 2012] Liu, P.; Shi, Y.; Yang, Y.; Cao, Y.; Shi, Y.; Li, H.; Liu, J.; Lin, J.; Jin, Y. Schistosoma japonicum UDP-glucose 4-epimerase protein is located on the tegument and induces moderate protection against challenge infection (2012), PLoS ONE, 7, e42050.
[Shin 2015] Shin, S.; Choi, J.; Di Luccio, E.; Lee, Y.; Lee, S.; Lee, S.; Lee, S.; Lee, D. The structural basis of substrate promiscuity in UDP-hexose 4-epimerase from the hyperthermophilic Eubacterium Thermotoga maritima (2015), Arch. Biochem. Biophys., 585, 39-51 .
[Chen 2018] Chen, L.L.; Han, D.L.; Zhai, Y.F.; Wang, J.H.; Wang, Y.F.; Chen, M. Characterization and mutational analysis of two UDP-galactose 4-epimerases in Streptococcus pneumoniae TIGR4 (2018), Biochemistry (Moscow), 83, 37-44 .
[Beerens 2015] Beerens, K.; Soetaert, W.; Desmet, T. UDP-hexose 4-epimerases a view on structure, mechanism and substrate specificity (2015), Carbohydr. Res., 414, 8-14 .
[Park 2014] Park, J.; Tefsen, B.; Arentshorst, M.; Lagendijk, E.; van den Hondel, C.A.; van Die, I.; Ram, A.F. Identification of the UDP-glucose-4-epimerase required for galactofuranose biosynthesis and galactose metabolism in A. niger (2014), Fungal Biol. Biotechnol., 1, 6 .
[Pardeshi 2017] Pardeshi, P.; Rao, K.K.; Balaji, P.V. Rv3634c from Mycobacterium tuberculosis H37Rv encodes an enzyme with UDP-Gal/Glc and UDP-GalNAc 4-epimerase activities (2017), PLoS ONE, 12, e0175193 .
[Shah 2018] Shah, B.; Ashwood, H.; Harrop, S.; Farrugia, D.; Paulsen, I.; Mabbutt, B. Crystal structure of a UDP-GlcNAc epimerase for surface polysaccharide biosynthesis in Acinetobacter baumannii (2018), PLoS ONE, 13, e0191610 .